Relations of Homo sapiens BRSK1 in HumanCyc, through Pathway Commons
These relations were computed from reaction records, so a cited paper may support only one of the underlying steps.

BRSK1 catalyses a step that follows the step catalysed by OGA [PMID 11788610].